EC 3.2.1.22: alpha-galactosidase (BRENDA) (part 12 of 19)
Reaction: Hydrolysis of terminal, non-reducing alpha-D-galactose residues in alpha-D-galactosides, including galactose oligosaccharides, galactomannans and galactolipids

Source tissue:
- a beta-glucuronidase reporter construct using the ATSIP2 promoter shows that ATSIP2 is strongly expressed in sink tissues of Arabidopsis, i.e. sink leaves and non-xylem parts of the root stele; Arabidopsis thaliana [Peters 2010]
- cell grown on raffinose; Bifidobacterium breve [Xiao 2000]
- ADG cell line (ADG cell line); Haliotis corrugata [Kusumoto 2000]
- ADG cell line (abalone digestive gland); Haliotis corrugata [Kusumoto 2000]
- blood; Homo sapiens [Daitx 2012, Daitx 2015]
- blood plasma; Homo sapiens [Daitx 2012, Daitx 2015]
- bone marrow; Homo sapiens [Kase 1998]
- brain; Rattus norvegicus [Brady 1967, Dey 1972]
- cell suspension culture; Oryza sativa [Kim 2002]
- cotyledon (alpha-galactosidase I); Cyamopsis tetragonoloba [McCleary 1988]
- culture condition:raffinose-grown cell; Bifidobacterium breve [Xiao 2000]
- culture filtrate; Aspergillus flavipes, Aspergillus niger [Ozsoy 2003, Ademark 2001]
- culture fluid; Thermomyces lanuginosus [Rezessy-Szabo 2007b]
- culture medium; Thermomyces lanuginosus [Puchart 2000]
- culture medium (of culture containing wheat bran or locus bean gum as carbon source); Phlebia radiata [Prendecka 2003]
- culture supernatant; Saccharopolyspora erythraea [Post 2005]
- endosperm; Cocos nucifera [Balasubramaniam 1986, Mujer 1984]
- endosperm (alpha-galactosidase II); Cyamopsis tetragonoloba [McCleary 1988]
- endosperm (micropylar and lateral); Solanum lycopersicum [Feurtado 2001]
- fibroblast; Homo sapiens [Ishii 2007]
- fruit; Cucumis sativus [Hu 2009]
- fruit (alpha-galactosidase 1); Carica papaya [Soh 2006]
- fruit (alpha-galactosidase 3); Carica papaya [Soh 2006]
- fruit (protein level of alpha-galactosidase 2 is low in developing fruits and generally increased with ripening); Carica papaya [Soh 2006]
- fruit body (fresh); Ganoderma lucidum [Sripuan 2003]
- heart; Homo sapiens [Kase 1998]
- HEK-293H cell; Homo sapiens [Lukas 2013]
- hepatocyte; Rattus norvegicus [Barranger 1978]
- kidney; Rattus norvegicus, Homo sapiens [Brady 1967, Dey 1972, Kase 1998]
- Kupffer cell; Rattus norvegicus [Barranger 1978]
- larva; Tenebrio molitor, Spodoptera frugiperda [Grossmann 2001]
- leaf; Oryza sativa, Cucumis sativus [Lee 2009, Meng 2008]
- leaf (mature); Cucumis sativus [Hu 2009]
- leukocyte; Homo sapiens [Poulos 1978, Salvayre 1979, Wu 2008, Daitx 2012, Daitx 2015]
- liver; Rattus norvegicus, Homo sapiens, Sus scrofa, Bos taurus, Mus musculus [Brady 1967, Mae Wan Ho 1973, Dey 1972, Scram 1981, Dean 1979a, Dean 1979b, Lusis 1976, Kase 1998]
- lymphoblast; Homo sapiens [Ishii 2007]
- midgut (of larva, three midgut alpha-galactosidases, SG1, SG2 and SG3); Spodoptera frugiperda [Grossmann 2001]
- midgut (of larva, three midgut alpha-galactosidases, TG1, TG2 and TG3); Tenebrio molitor [Grossmann 2001]
- mycelium; Circinella muscae, Umbelopsis vinacea [Crueger 1984]
- parathyroid gland; Rattus norvegicus [Dey 1972]
- phloem; Cucumis sativus [Hu 2009]
- placenta; Homo sapiens [Kusiak 1978a, Scram 1981, Kusiak 1978b]
- plasma; Homo sapiens [Mapes 1973a, Mapes 1973b, Mapes 1972, Scram 1981, Bishop.D.F.; Sweely 1978, Kase 1998]
- salivary gland (enzyme activity is detected in unstimulated whole saliva and mainly due to isoform A activity. Activity is higher in unclarified samples than in clarified ones and shows wide daily variations. Activity in whole salivea is significantly higher than in glandular saliva); Homo sapiens [Oh 2008]
- seed; Helianthus annuus, Coffea canephora, Glycine max, Coffea arabica [Kim 2003, Marraccini 2005, Falkoski 2006, Ganesan 2010]
- seed (activity increases during seed germination and reaches a maximum level at 108 h after seed imbibition); Tachigali multijuga [Fialho 2008]
- seed (alpha-D-galactosidase activity is undetectable in the bean perisperm tissue, but increases gradually during the endosperm development, to reach a peak at approximately 30 weeks after flowering, which coincides with the hardening of the endosperm); Coffea arabica [Marraccini 2005]
- seed (embryo, micropylar and lateral endosperm, during and following germination); Solanum lycopersicum [Feurtado 2001]
- seed (germinating); Glycine max [Guimaraes 2001]
- skeletal muscle; Homo sapiens [Kase 1998]
- small intestine; Rattus norvegicus, Homo sapiens [Brady 1967, Kase 1998]
- spleen; Rattus norvegicus, Homo sapiens [Brady 1967, Bishop 1981, Kase 1998]
- submandibular gland; Homo sapiens [Kase 1998]
- T-lymphocyte; Homo sapiens [Shin 2008]
- thyroid gland; Rattus norvegicus [Dey 1972]
- urine; Homo sapiens [Rietra 1972, Scram 1981]
- uterus; Rattus norvegicus [Dey 1972]
- whole body (whole fly homogenates); Phlebotomus papatasi [Jacobson 2007]

Post-translational modification:
- glycoprotein; Aspergillus niger, Acremonium chrysogenum, Lens culinaris, Citrullus lanatus, Vicia faba, Trametes cinnabarina, Aspergillus tamarii, Homo sapiens, Saccharomyces pastorianus, Phanerodontia chrysosporium, Aspergillus ficuum, Thermomyces lanuginosus, Bispora sp., Rasamsonia emersonii, Saccharomyces cerevisiae [Dey 1972, Zaprometova 1988, Dey 1983, Itoh 1986, Dey 1986, Ohtakara 1984, Civas 1984a, Scram 1981, Lazo 1978, Bishop.D.F.; Sweely 1978, Kusiak 1978b, Adya 1977, Brumer III 1999a, Zapater 1990, Zaprometova 1990, Ishii 2000, Puchart 2000, Wang 2010, Simila 2010, Alvarez-Cao 2019]
- glycoprotein (12% carbohydrate); Cocos nucifera [Balasubramaniam 1986]
- glycoprotein (2.7% D-glucosamine and 10.8% hexoses); Umbelopsis vinacea [Dey 1972]
- glycoprotein (AGal is a highly glycosylated extracellular protein); Saccharomyces cerevisiae [Fernandez-Leiro 2010a]
- glycoprotein (N-linked high-mannose structures rather than complex carbohydrates are present in the recombinant enzyme); Homo sapiens [Chen 2000b]
- glycoprotein (alpha-galactosidase 2); Carica papaya [Soh 2006]
- glycoprotein (alpha-galactosidase I); Vicia faba [Dey 1972]
- glycoprotein (carbohydrate accounts for about 10% of the mass of the glycoprotein. The carbohydrate moiety is composed of fucose, galactose, mannose, mannose-6-phosphate and N-acetylglucosamine. The human enzyme produced in insect cells has a higher fraction of complex structures, has a smaller fraction of high-mannose structures and contains a similar relative mass of carbohydrate compared to the enzyme produced in humans or vertebrate cell culture); Homo sapiens [Chen 2000a]
- glycoprotein (carbohydrate content 5.3%); Thermomyces lanuginosus [Rezessy-Szabo 2007b]
- glycoprotein (carbohydrate content at least 15%); Phanerodontia chrysosporium [Brumer III 1999b]
- glycoprotein (carbohydrate content: 1.67% for isoenzyme AgaS-b1, 5.09% for isoenzyme AgaS-b2, 6.66% for isoenzyme AgaS-b3, 4.91% for isoenzyme AgaS-m1, 5.12% for isoenzyme AgaS-m2, 5.33% for isoenzyme AgaS-m3); Phlebia radiata [Prendecka 2003]
- glycoprotein (contains sialic acid, multiple forms differ in sialic acid content); Homo sapiens [Kusiak 1978a, Mapes 1973b]
- glycoprotein (deglycosylated form presents 36000 Da molecular mass, corresponding to 40% carbohydrate content, extracellular enzyme); Debaryomyces hansenii [Viana 2009]
- glycoprotein (deglycosylated form presents 40000 Da molecular mass, corresponding to 34% carbohydrate content, intracellular enzyme); Debaryomyces hansenii [Viana 2009]
- glycoprotein (the total carbohydrate content of the purified enzyme is 5.3%); Thermomyces lanuginosus [Rezessy-Szabo 2007a]

Variants:
- A156V (reduced activity); Homo sapiens [Ishii 2007]
- A20P (reduced activity); Homo sapiens [Ishii 2007]
- A230T (6 mM 2,6-dithiopurine promotes the maturation of the mutant enzyme); Homo sapiens [Citro 2016]
- A37T (2,6-dithiopurine has no effect on this mutant enzyme); Homo sapiens [Citro 2016]
- A41Y (kcat decreased compared to wild-tpye, Km (substrate: 4-nitrophenyl-alpha-D-galactopyranoside) or (substrate: melibiose) decreased compared to wild-type, Km (raffinose) increased compared to wild-type); Saccharomyces cerevisiae [Fernandez-Leiro 2010b]
- A97V (reduced activity); Homo sapiens [Ishii 2007]
- C142W mutation isolated in patient with Fabry disease. 1-Deoxygalactonojirimycin has no significant effect on catalytic activity; Homo sapiens [Park 2009]
- C159A (mutant enzyme shows the same specific activity against p-nitrophenyl alpha-D-galactopyranoside as the wild-type enzyme. 1 mM PCMB has no effect in activity of the mutant enzyme, wild-type enzyme is completely inhibited); Thermus sp. T2 [Ishiguro 2001]
- C172G (2,6-dithiopurine has no effect on this mutant enzyme); Homo sapiens [Citro 2016]
- D149A (mutant shows no activity); Saccharomyces cerevisiae [Fernandez-Leiro 2010b]
- D170A (the mutant protein lacks the active site nucleophile); Homo sapiens [Guce 2010]
- D209A (mutant shows no activity); Saccharomyces cerevisiae [Fernandez-Leiro 2010b]
- D220A (exhibits less than 1% of the wild-type enzyme activity); Thermotoga maritima [Comfort 2007]
- D231G mutation isolated in patient with Fabry disease. Protein expression is similar to wild-type, but mutant has no catalytic activity. 1-Deoxygalactonojirimycin has no significant effect on catalytic activity; Homo sapiens [Park 2009]
- D246N (the mutant shows about 37% activity compared to the wild type enzyme); Homo sapiens [Lukas 2013]
- D266N mutation isolated in patient with Fabry disease. 1-Deoxygalactonojirimycin has no significant effect on catalytic activity; Homo sapiens [Park 2009]
- D327A (exhibits less than 1% of the wild-type enzyme activity); Thermotoga maritima [Comfort 2007]
- D327G (mutant has a 200-800fold lower catalytic rate on aryl galactosides relative to the wild type enzyme); Thermotoga maritima [Comfort 2007]
- D327G (the mutant is an efficient alpha-galactosynthase producing different galactosylated disaccharides from beta-galactosyl-azide donors and 4-nitrophenyl-alpha-and beta-glycosides as acceptors); Thermotoga maritima [Cobucci-Ponzano 2011]
- D387A (exhibits less than 1% of the wild-type enzyme activity); Thermotoga maritima [Comfort 2007]
- D387G (mutant is 1500fold catalytically slower than the wild type enzyme on p-nitrophenyl alpha-D-galactopyranoside, and exhibits higher activity with increasing pH); Thermotoga maritima [Comfort 2007]
- D415G (inactive); Bacteroides thetaiotaomicron [Okuyama 2009]
- D415N (the catalytic activity of the mutant enzyme E470Q is significantly decreased (kcat is 100000 lower than that of the wild type enzyme whereas the Km values of both D415N and wild type enzymes are roughly similar.)); Bacteroides thetaiotaomicron [Okuyama 2009]
- D480A (mutant shows no activity); Flavobacterium sp. [Zhou 2010]
- D549A (mutant shows no activity); Flavobacterium sp. [Zhou 2010]
- D552A (81.2% activity compared to wild-type using 4-nitrophenyl-alpha-D-galactopyranoside as a substrate); Flavobacterium sp. [Zhou 2010]
- E470Q (the catalytic activity of the mutant enzyme E470Q is significantly decreased (kcat is 28000 lower than that of the wild type enzyme whereas the Km values of both D415N and wild type enzymes are the same)); Bacteroides thetaiotaomicron [Okuyama 2009]
- E59K (reduced activity); Homo sapiens [Ishii 2007]
- E66D (KM-value and maximal velocity with 4-methylumbelliferyl alpha-D-galactoside as substrate are similar to the wild-type values. The stability of the mutant enzyme at neutral pH is reduced to 54% of the wild-type enzyme. The intracellular activity in COS1 cells is 68% of the wild-type activity. Intracellular activity in COS1 cells is enhanced to 80% of wild-type activity by cultivation of cells with 1-deoxygalactonojirimycin); Homo sapiens [Ishii 2000]
- E66Q (reduced activity); Homo sapiens [Ishii 2007]
- E66Q mutation isolated in patient with Fabry disease. Protein expression is similar to wild-type, activity is about 40% of wild-type; Homo sapiens [Park 2009]
- F113L (reduced activity); Homo sapiens [Ishii 2007]
- F113L mutation isolated in patient with Fabry atypical form of disease. 1-Deoxygalactonojirimycin enhances mutant catalytic activity; Homo sapiens [Park 2009]
- F328A (transglycosylation is markedly increased compared to wild-type enzyme. kcat/Km value is more than twofold lower than for the wild type enzyme. 16-fold higher yield of products with the (alpha1,2)-bond as compared to products produced by the wild type enzyme); Thermotoga maritima [Bobrov 2013]
- G360C (2,6-dithiopurine has no effect on this mutant enzyme); Homo sapiens [Citro 2016]
- G385L (transglycosylation is markedly increased compared to wild-type enzyme. Mutation G385L results in a twofold decrease in the specific activity of the enzyme during its purification. The kinetic parameters are not determined for the mutant G385L due to its instability); Thermotoga maritima [Bobrov 2013]
- I91T (reduced activity); Homo sapiens [Ishii 2007]
- I91T mutation isolated in patient with atypical form of Fabry disease. 1-Deoxygalactonojirimycin enhances mutant catalytic activity; Homo sapiens [Park 2009]
- L166V (reduced activity); Homo sapiens [Ishii 2007]
- L195C (kcat/Km value is more than twofold lower than for the wild type enzyme); Thermotoga maritima [Bobrov 2013]
- L300F (2,6-dithiopurine has no effect on this mutant enzyme); Homo sapiens [Citro 2016]
- M296I (reduced activity); Homo sapiens [Ishii 2007]
- M296V (reduced activity); Homo sapiens [Ishii 2007]
- M42T (2,6-dithiopurine has no effect on this mutant enzyme); Homo sapiens [Citro 2016]
- M42V (2,6-dithiopurine has no effect on this mutant enzyme); Homo sapiens [Citro 2016]
- M42V mutation isolated in patient with Fabry disease. 1-Deoxygalactonojirimycin enhances mutant catalytic activity; Homo sapiens [Park 2009]
- M51I (enzymological parameter values are almost the same as those of the wild-type GLA. Km (4-methylumbelliferyl alpha-D-galactoside) similar to wild-type. Mutant enzyme is unstable under neutral pH conditions and acidic ones. The effect of imino sugars including 1-deoxygalactonojirimycin and galactostatin bisulfite on the purified mutant enzyme is examined. The imino sugars improve the stability of the mutant enzyme under both neutral and acidic pH conditions. The results of surface plasmon resonance biosensor assaying suggests that the imino sugars retain their binding activity as to the mutant enzyme under both neutral and acidic pH conditions); Homo sapiens [Tsukimura 2011]
- M72V (reduced activity); Homo sapiens [Ishii 2007]
- N215S (reduced activity); Homo sapiens [Ishii 2007]
- N252A (mutant is highly unstable, no kinetic data available); Saccharomyces cerevisiae [Fernandez-Leiro 2010b]
- P402D (transglycosylation is markedly increased compared to wild-type enzyme. kcat/Km value is more than twofold lower than for the wild type enzyme. 4-fold higher yield of products with the (alpha1,2)-bond as compared to products produced by the wild type enzyme); Thermotoga maritima [Bobrov 2013]
- P402S (no significant changes in the kinetic parameters of hydrolysis); Thermotoga maritima [Bobrov 2013]
- P40S (2,6-dithiopurine has no effect on this mutant enzyme); Homo sapiens [Citro 2016]
- Q251A (kcat and Km (substrate: 4-nitrophenyl-alpha-D-galactopyranoside) decreased compared to wild-type); Saccharomyces cerevisiae [Fernandez-Leiro 2010b]
- Q251A (kcat decreased compared to wild-tpye, Km (substrate: 4-nitrophenyl-alpha-D-galactopyranoside) decreased compared to wild-type, Km (melibiose) increased compared to wild-type); Saccharomyces cerevisiae [Fernandez-Leiro 2010b]
- Q279E (mutation does not significantly affect the enzymatic activity, but mutant protein level is decreased in the ER of the cell. No difference in the degradative activity between the mutant and the wild-type enzyme with the natural substrate globotriaosylceramide.Mutant enzyme is almost completely inactivated after 30 min at 50°C, while the wild-type enzyme retains 43% of its original activity even after 60 min.The KM-value for 4-methylumbelliferyl alpha-D-galactoside is 1.3fold higher than the wild-type value); Homo sapiens [Kase 2000]
- Q279E (reduced activity); Homo sapiens [Ishii 2007]
- Q280K (2,6-dithiopurine has no effect on this mutant enzyme); Homo sapiens [Citro 2016]
- R112C mutation isolated in patient with Fabry disease. 1-Deoxygalactonojirimycin enhances mutant catalytic activity; Homo sapiens [Park 2009]
- R112H (reduced activity); Homo sapiens [Ishii 2007]
- R118C (2,6-dithiopurine has no effect on this mutant enzyme); Homo sapiens [Citro 2016]
- R118C (the mutant shows about 20% activity compared to the wild type enzyme); Homo sapiens [Lukas 2013]
- R118G (the mutant shows about 38% activity compared to the wild type enzyme); Homo sapiens [Lukas 2013]
- R118H (the mutant shows about 68% activity compared to the wild type enzyme); Homo sapiens [Lukas 2013]
- R118L (the mutant shows about 52% activity compared to the wild type enzyme); Homo sapiens [Lukas 2013]
- R118P (the mutant shows about 48% activity compared to the wild type enzyme); Homo sapiens [Lukas 2013]
- R118S (the mutant shows about 78% activity compared to the wild type enzyme); Homo sapiens [Lukas 2013]
- R301Q (mutant R301Q is rapidly degraded, but degradation is blocked by lactacystin. Rapid degradation of R301Q is observed in TgM/KO mouse fibroblasts treated with brefeldin A, and the amount of R301Q enzyme markedly increases by pretreatment with 1-deoxygalactonojirimycin starting 12 h prior to addition of brefeldin A. The enhancement of alpha-galactosidase A activity and its protein level by 1-deoxygalactonojirimycin-treatment is selectively observed in brefeldin A-treated COS-7 cells expressing R301Q); Homo sapiens [Hamanaka 2008]
- R301Q (mutation does not significantly affect the enzymatic activity, but mutant protein level is decreased in the ER of the cell. No difference in the degradative activity between the mutant and the wild-type enzyme with the natural substrate globotriaosylceramide. Mutant enzyme is almost completely inactivated after 30 min at 50°C, while the wild-type enzyme retains 43% of its original activity even after 60 min. The KM-value for 4-methylumbelliferyl alpha-D-galactoside is 1.3fold higher than the wild-type value); Homo sapiens [Kase 2000]
- R301Q (reduced activity); Homo sapiens [Ishii 2007]

References:
[Kusiak 1978a] Kusiak, J.W.; Quirk, J.M.; Brady, R.O. Ceramide trihexosidase from human placenta (1978), Methods Enzymol., 50, 533-537.
[Barranger 1978] Barranger, J.A.; Pentchev, P.G.; Furbish, F.S. Studies of lysosomal function: I. Metabolism of some complex lipids by isolated hepatocytes and Kupffer cells (1978), Biochem. Biophys. Res. Commun., 83, 1055-1060.
[Brady 1967] Brady, R.O.; Gal, A.E.; Bradley, R.M.; Martensson, E. The metabolism of ceramide trihexosides. I. Purification and properties of an enzyme that cleaves the terminal galactose molecule of galactosylgalactosylglucosylceramide (1967), J. Biol. Chem., 242, 1021-1026.
[Mapes 1973a] Mapes, C.A.; Suelter, C.H.; Sweeley, C.C. Isolation and characterization of ceramide trihexosidases (form A) from human plasma (1973), J. Biol. Chem., 248, 2471-2479.
[Mae Wan Ho 1973] Mae Wan Ho Hydrolysis of ceramide trihexoside by a specific alpha-galactosidase from human liver (1973), Biochem. J., 133, 1-10.
[Mapes 1973b] Mapes, C.A.; Sweeley, C.C. Interconversion of the A and B forms of ceramide trihexosidase from human plasma (1973), Arch. Biochem. Biophys., 158, 297-304.
[Mapes 1972] Mapes, C.A.; Sweeley, C.C. Substrate specificity of ceramide trihexosidase (1972), FEBS Lett., 25, 279-281.
[Rietra 1972] Rietra, P.J.G.M.; Tager, J.M.; Borst, P. Detection and properties of an acid alpha-galactosidase (ceramidetrihexosidase) in normal human urine (1972), Biochim. Biophys. Acta, 279, 436-445.
[Poulos 1978] Poulos, A.; Beckman, K. Trihexosylceramide alpha-galactosidase of human leucocytes (1978), Clin. Chim. Acta, 89, 35-45.
[Dey 1972] Dey, P.M.; Pridham, J.B. Biochemistry of alpha-galactosidases (1972), Adv. Enzymol. Relat. Areas Mol. Biol., 36, 91-130.
[Crueger 1984] Crueger, A.; Crueger, W. Carbohydrates (1984), Biotechnology (Kieslich, K. , ed. ) Verlag Chemie, Weinheim, 6A, 421-457.
[McCleary 1988] McCleary, B.V. alpha-D-Galactosidase from lucerne and guar seed (1988), Methods Enzymol., 160, 627-632.
[Zaprometova 1988] Zaprometova, O.M.; Ulezlo, I.V. Isolation and purification af a mold alpha-Galactosidase (1988), Biotechnol. Appl. Biochem., 10, 232-241.
[Balasubramaniam 1986] Balasubramaniam, K.; Mathew, C.D. Purification of alpha-galactosidase from coconut (1986), Phytochemistry, 25, 1819-1821.
[Dey 1983] Dey, P.M.; Campillo, E.M.D.; Lezica R.P. Characterization of a glycoprotein alpha-Galactosidase from lentil seeds (Lens culinaris) (1983), J. Biol. Chem., 258, 923-929.
[Mujer 1984] Mujer, C.V.; Ramirez, D.A.; Mendoza, E.M.T. Coconut alpha-D-galactosidase isoenzymes: isolation, purification and characterization (1984), Phytochemistry, 23, 1251-1254.
[Itoh 1986] Itoh, T.; Uda, Y.; Nakagawa, H. Purification and characterization of alpha-galactosidase from watermelon (1986), J. Biochem., 99, 243-250.
[Dey 1986] Dey, P.M.; Naik, S.; Pridham, J.B. Properties of alpha-galactosidase II2 from Vicia faba seeds (1986), Planta, 167, 114-118.
[Ohtakara 1984] Ohtakara, A.; Mitsutomi, M.; Uchida, Y. Purification and enzymatic properties of alpha-galactosidase from Pycnoporus cinnabarinus (1984), Agric. Biol. Chem., 48, 1319-1327.
[Civas 1984a] Civas, A.; Eberhard, R.; Le Dizet, P.; Petek, F. Glycosidases induced in Aspergillus tamarii. Secreted alpha-D-galactosidase and beta-D-mannase (1984), Biochem. J., 219, 857-863.
[Scram 1981] Scram, A.W.; Tager, J.M. The specificity of lysosomal hydrolases: human alpha-Galactosidas isoenzymes (1981), Trends Biochem. Sci., 6, 328-330.
[Bishop 1981] Bishop, D.F.; Desnick, R.F. Affinity purification of alpha-galactosidase A from human spleen, placenta, and plasma with elemination of pyrogene contamination (1981), J. Biol. Chem., 256, 1307-1316.
[Dean 1979a] Dean, K.J.; Sweeley, C.C. Studies on human liver alpha-galactosidase. I Purification of alpha-Galactosidas A and its enzymatic properties with glycolipid and oligosaccharide substrates (1979), J. Biol. Chem., 254, 9994-10000.
[Dean 1979b] Dean, K.J.; Sweeley, C.C. Studies on human liver alpha-galactosidase. II Purification and enzymatic properties of alpha-Galactosidas B (alpha-N-acetylgalactosaminidase) (1979), J. Biol. Chem., 254, 10001-10005.
[Salvayre 1979] Salvayre, R.; Maret, A.; Negre, A.; Douste-Blazy, L. Properties of multiple molecular forms of alpha-galactosidase and alpha-N-acetylgalactosaminidase from normal and fabry leukocytes (1979), Eur. J. Biochem., 100, 377-383.
[Lazo 1978] Lazo, P.S.; Ochoa, A.G.; Gascon, S. alpha-Galactosidase (melibiase) from Saccharomyces carlsbergensis: structural and kinetic properties (1978), Arch. Biochem. Biophys., 191, 316-324.
[Bishop.D.F.; Sweely 1978] Bishop.D.F.; Sweely, C.C. Plasma alpha-galactosidase A: properties and comparisons with tissue alpha-Galactosidas (1978), Biochim. Biophys. Acta, 525, 399-409.
[Kusiak 1978b] Kusiak, J.W.; Quirk, J.M.; Brady, R.O. Purification and properties of the two major isozymes of alpha-galactosidase from human placenta (1978), J. Biol. Chem., 253, 184-190.
[Adya 1977] Adya, S.; Elbein, A.D. Glycoprotein enzymes secreted by Aspergillus niger: purification and properties of alpha-galactosidase (1977), J. Bacteriol., 129, 850-856.
[Lusis 1976] Lusis, A.J.; Paigen, K. Properties of mouse alpha-galactosidase (1976), Biochim. Biophys. Acta, 437, 487-497.
[Kase 1998] Kase, R.; Shimmoto, M.; Itoh, K.; Utsumi, K.; Kotani, M.; Taya, C.; Yonekawa, H.; Sakuraba, H. Immunohistochemical characterization of transgenic mice highly expressing human lysosomal alpha-Galactosidas (1998), Biochim. Biophys. Acta, 1406, 260-266.
[Brumer III 1999a] Brumer III, H.; Sims, P.F.G.; Sinnott.M.L. Lignocellulose degradation by Phanerochaete chrysosporium: purification and characterization of the main alpha-galactosidase (1999), Biochem. J., 339, 43-53.
[Zapater 1990] Zapater, I.G.; Ullah, A.H.J.; Wodzinsky, R.J. Extracellular alpha-galactosidase (e.c. 3.2.1.22) from Aspergillus ficuum NRRL 3135 purification and characterization (1990), Prep. Biochem., 20, 263-296.
[Zaprometova 1990] Zaprometova, O.; Ulezlo, I.V.; Lakhtin, V.M. Structure and properties of a Cephalosporium acremonium alpha-galactosidase (1990), Glycoconj. J., 7, 287-300.
[Prendecka 2003] Prendecka, M.; Szyjka, K.; Rogalski, J. Purification and properties of alpha-galactosidase isozymes from Phlebia radiata (2003), Acta Microbiol. Pol., 52, 25-33.
[Ishiguro 2001] Ishiguro, M.; Kaneko, S.; Kuno, A.; Koyama, Y.; Yoshida, S.; Park, G.G.; Sakakibara, Y.; Kusakabe, I.; Kobayashi, H. Purification and characterization of the recombinant Thermus sp. strain T2 alpha-galactosidase expressed in Escherichia coli (2001), Appl. Environ. Microbiol., 67, 1601-1606.
[Ishii 2000] Ishii, S.; Suzuki, Y.; Fan, J.Q. Role of Ser-65 in the activity of alpha-galactosidase A: characterization of a point mutation (S65T) detected in a patient with Fabry disease (2000), Arch. Biochem. Biophys., 377, 228-233.
[Kase 2000] Kase, R.; Bierfreund, U.; Klein, A.; Kolter, T.; Utsumi, K.; Itoh, K.; Sandhoff, K.; Sakuraba, H. Characterization of two alpha-galactosidase mutants (Q279E and R301Q) found in an atypical variant of fabry disease (2000), Biochim. Biophys. Acta, 1501, 227-235.
[Puchart 2000] Puchart, V.; Vrsanska, M.; Bhat, M.K.; Biely, P. Purification and characterization of alpha-galactosidase from a thermophilic fungus Thermomyces lanuginosus (2000), Biochim. Biophys. Acta, 1524, 27-37.
[Sripuan 2003] Sripuan, T.; Aoki, K.; Yamamoto, K.; Tongkao, D.; Kumagai, H. Purification and characterization of thermostable alpha-galactosidase from Ganoderma lucidum (2003), Biosci. Biotechnol. Biochem., 67, 1485-1491.
[Xiao 2000] Xiao, M.; Tanaka, K.; Quian, X.M.; Yamamoto, K.; Kumagai, H. High-yield production and characterization of alpha-galactosidase from Bifidobacterium breve grown on raffinose (2000), Biotechnol. Lett., 22, 747-751.
[Kim 2003] Kim, W.D.; Kaneko, S.; Park, G.G.; Tanaka, H.; Kusakabe, I.; Kobayashi, H. Purification and characterization of alpha-galactosidase from sunflower seeds (2003), Biotechnol. Lett., 25, 353-358.
[Ozsoy 2003] Ozsoy, N.; Berkkan, H. Production and characterization of alpha-galactosidase from Aspergillus flavipes (2003), Cell Biochem. Funct., 21, 387-389.
[Grossmann 2001] Grossmann, G.A.; Terra, W.R. alpha-Galactosidases from the larval midgut of Tenebrio molitor (coleoptera) and Spodoptera frugiperda (lepidoptera) (2001), Comp. Biochem. Physiol. B, 128, 109-122.
[Kusumoto 2000] Kusumoto, K.; Shirahata, S.; Kamei, Y. Purification and characterization of alpha-D-galactosidase produced by ADG cell line established from abalon digestive gland (2000), Cytotechnology, 33, 47-52.
[Ademark 2001] Ademark, P.; Larsson, M.; Tjerneld, F.; Stalbrand, H. Multiple alpha-galactosidases from Aspergillus niger: purification, characterization and substrate specificities (2001), Enzyme Microb. Technol., 29, 441-448.
[Feurtado 2001] Feurtado, J.A.; Banik, M.; Bewley, J.D. the cloning and characterization of alpha-galactosidase present during and following germination of tomato (Lycopersicon esculentum Mill.) seed (2001), J. Exp. Bot., 52, 1239-1249.
[Guimaraes 2001] Guimaraes, V.M.; Tavares de Rezende, S.; Moreira, M.A.; Goncalves de Barros, E.; Felix, C.R. Characterization of alpha-galactosidases from germinating soybean seed and their use for hydrolysis of oligosaccharides (2001), Phytochemistry, 58, 67-73.
[Kim 2002] Kim, W.D.; Kobayashi, O.; Kaneko, S.; Sakakibara, Y.; Park, G.G.; Kusakabe, I.; Tanaka, H.; Kobayashi, H. alpha-Galactosidase from cultured rice (Oryza sativa L. var. Nipponbare) cells (2002), Phytochemistry, 61, 621-630.
[Chen 2000a] Chen, Y.; Jin, M.; Goodrich, L.; Smith, G.; Coppola, G.; Calhoun, D.H. Purification and characterization of human alpha-galactosidase A expressed in insect cells using a baculovirus vector (2000), Protein Expr. Purif., 20, 228-236.
[Chen 2000b] Chen, Y.; Jin, M.; Egborge, T.; Coppola, G.; Andre, J.; Calhoun, D.H. Expression and characterization of glycosylated and catalytically active recombinant human alpha-galactosidase A produced in Pichia pastoris (2000), Protein Expr. Purif., 20, 472-484.
[Post 2005] Post, D.A.; Luebke, V.E. Purification, cloning, and properties of alpha-galactosidase from Saccharopolyspora erythraea and its use as a reporter system (2005), Appl. Microbiol. Biotechnol., 67, 91-96.
[Soh 2006] Soh, C.P.; Ali, Z.M.; Lazan, H. Characterisation of an alpha-galactosidase with potential relevance to ripening related texture changes (2006), Phytochemistry, 67, 242-254.
[Marraccini 2005] Marraccini, P.; Rogers, W.J.; Caillet, V.; Deshayes, A.; Granato, D.; Lausanne, F.; Lechat, S.; Pridmore, D.; Petiard, V. Biochemical and molecular caracterization of alpha-D-galactosidase from coffee beans (2005), Plant Physiol. Biochem., 43, 909-920.
[Ishii 2007] Ishii, S.; Chang, H.H.; Kawasaki, K.; Yasuda, K.; Wu, H.L.; Garman, S.C.; Fan, J.Q. Mutant alpha-galactosidase A enzymes identified in Fabry disease patients with residual enzyme activity: biochemical characterization and restoration of normal intracellular processing by 1-deoxygalactonojirimycin (2007), Biochem. J., 406, 285-295.
[Comfort 2007] Comfort, D.A.; Bobrov, K.S.; Ivanen, D.R.; Shabalin, K.A.; Harris, J.M.; Kulminskaya, A.A.; Brumer, H.; Kelly, R.M. Biochemical analysis of Thermotoga maritima GH36 alpha-galactosidase (TmGalA) confirms the mechanistic commonality of clan GH-D glycoside hydrolases (2007), Biochemistry, 46, 3319-3330.
[Rezessy-Szabo 2007a] Rezessy-Szabo, J.M.; Nguyen, Q.D.; Hoschke, A.; Braet, C.; Hajos, G.; Claeyssens, M. A novel thermostable alpha -galactosidase from the thermophilic fungus Thermomyces lanuginosus CBS 395.62/b: Purification and characterization (2007), Biochim. Biophys. Acta, 1770, 55-62.
[Jacobson 2007] Jacobson, R.L.; Studentsky, L.; Schlein, Y. Glycolytic and chitinolytic activities of Phlebotomus papatasi (Diptera: Psychodidae) from diverse ecological habitats (2007), Folia Parasitol., 54, 301-309.
[Falkoski 2006] Falkoski, D.L.; Guimaraes, V.M.; Callegari, C.M.; Reis, A.P.; de Barros, E.G.; de Rezende, S.T. Processing of soybean products by semipurified plant and microbial alpha-galactosidases (2006), J. Agric. Food Chem., 54, 10184-10190.
[Oh 2008] Oh, J.K.; Lee, J.Y.; Park, H.K.; Kho, H.S. alpha-Galactosidase activity in human saliva (2008), Arch. Oral Biol., 53, 842-848.
[Hamanaka 2008] Hamanaka, R.; Shinohara, T.; Yano, S.; Nakamura, M.; Yasuda, A.; Yokoyama, S.; Fan, J.Q.; Kawasaki, K.; Watanabe, M.; Ishii, S. Rescue of mutant alpha-galactosidase A in the endoplasmic reticulum by 1-deoxygalactonojirimycin leads to trafficking to lysosomes (2008), Biochim. Biophys. Acta, 1782, 408-413.
[Park 2009] Park, J.Y.; Kim, G.H.; Kim, S.S.; Ko, J.M.; Lee, J.J.; Yoo, H.W. Effects of a chemical chaperone on genetic mutations in alpha-galactosidase A in Korean patients with Fabry disease (2009), Exp. Mol. Med., 41, 1-7.
[Viana 2009] Viana, P.A.; de Rezende, S.T.; Passos, F.M.; Oliveira, J.S.; Teixeira, K.N.; Santos, A.M.; Bemquerer, M.P.; Rosa, J.C.; Santoro, M.M.; Guimaraes, V.M. Debaryomyces hansenii UFV-1 intracellular alpha-galactosidase characterization and comparative studies with the extracellular enzyme (2009), J. Agric. Food Chem., 57, 2515-2522.
[Wu 2008] Wu, G.; Yan, B.; Wang, X.; Feng, X.; Zhang, A.; Xu, X.; Dong, H. Decreased activities of lysosomal acid alpha-D-galactosidase A in the leukocytes of sporadic Parkinsons disease (2008), J. Neurol. Sci., 271, 168-173.
[Shin 2008] Shin, S.H.; Kluepfel-Stahl, S.; Cooney, A.M.; Kaneski, C.R.; Quirk, J.M.; Schiffmann, R.; Brady, R.O.; Murray, G.J. Prediction of response of mutated alpha-galactosidase A to a pharmacological chaperone (2008), Pharmacogenet. Genomics, 18, 773-780.
[Fialho 2008] Fialho, L.d.S.; Guimaraes, V.M.; Callegari, C.M.; Reis, A.P.; Barbosa, D.S.; Borges, E.E.; Moreira, M.A.; de Rezende, S.T. Characterization and biotechnological application of an acid alpha-galactosidase from Tachigali multijuga Benth. seeds (2008), Phytochemistry, 69, 2579-2585.
[Fernandez-Leiro 2010a] Fernandez-Leiro, R.; Pereira-Rodriguez, A.; Cerdan, M.E.; Becerra, M.; Sanz-Aparicio, J. Crystallization and preliminary X-ray diffraction data of alpha-galactosidase from Saccharomyces cerevisiae (2010), Acta Crystallogr. Sect. F, 66, 44-47.
[Guce 2010] Guce, A.I.; Clark, N.E.; Salgado, E.N.; Ivanen, D.R.; Kulminskaya, A.A.; Brumer, H.; Garman, S.C. Catalytic mechanism of human alpha-galactosidase (2010), J. Biol. Chem., 285, 3625-3632.
[Okuyama 2009] Okuyama, M.; Kitamura, M.; Hondoh, H.; Kang, M.S.; Mori, H.; Kimura, A.; Tanaka, I.; Yao, M. Catalytic mechanism of retaining alpha-galactosidase belonging to glycoside hydrolase family 97 (2009), J. Mol. Biol., 392, 1232-1241.
[Lee 2009] Lee, R.H.; Hsu, J.H.; Huang, H.J.; Lo, S.F.; Chen, S.C. Alkaline alpha-galactosidase degrades thylakoid membranes in the chloroplast during leaf senescence in rice (2009), New Phytol., 184, 596-606.
[Ganesan 2010] Ganesan, M.; Madhukarrao, R.V.; Ramesh, N.G. Design and synthesis of new amino-modified iminocyclitols: selective inhibitors of alpha-galactosidase (2010), Org. Biomol. Chem., 8, 1527-1530.
[Meng 2008] Meng, F.; Hu, L.; Wang, S.; Sui, X.; Wei, L.; Wei, Y.; Sun, J.; Zhang, Z. Effects of exogenous abscisic acid (ABA) on cucumber seedling leaf carbohydrate metabolism under low temperature (2008), Plant Growth Regul., 56, 233-244.
[Hu 2009] Hu, L.; Meng, F.; Wang, S.; Sui, X.; Li, W.; Wei, Y.; Sun, J.; Zhang, Z. Changes in carbohydrate levels and their metabolic enzymes in leaves, phloem sap and mesocarp during cucumber (Cucumis sativus L.) fruit development (2009), Sci. Hortic., 121, 131-137.
[Zhou 2010] Zhou, J.; Shi, P.; Huang, H.; Cao, Y.; Meng, K.; Yang, P.; Zhang, R.; Chen, X.; Yao, B. A new beta-galactosidase from symbiotic Flavobacterium sp. TN17 reveals four residues essential for beta-galactosidase activity of gastrointestinal bacteria (2010), Appl. Microbiol. Biotechnol., 88, 1297-1309.
[Wang 2010] Wang, H.; Luo, H.; Li, J.; Bai, Y.; Huang, H.; Shi, P.; Fan, Y.; Yao, B. An alpha-galactosidase from an acidophilic Bispora sp. MEY-1 strain acts synergistically with beta-mannanase (2010), Biores. Technol., 101, 8376-8382.
[Fernandez-Leiro 2010b] Fernandez-Leiro, R.; Pereira-Rodriguez, A.; Cerdan, M.E.; Becerra, M.; Sanz-Aparicio, J. Structural analysis of Saccharomyces cerevisiae alpha-galactosidase and its complexes with natural substrates reveals new insights into substrate specificity of GH27 glycosidases (2010), J. Biol. Chem., 285, 28020-28033.
[Simila 2010] Simila, J.; Gernig, A.; Murray, P.; Fernandes, S.; Tuohy, M.G. Cloning and expression of a thermostable alpha-galactosidase from the thermophilic fungus Talaromyces emersonii in the methylotrophic yeast Pichia pastoris (2010), J. Microbiol. Biotechnol., 20, 1653-1663.
[Tsukimura 2011] Tsukimura, T.; Chiba, Y.; Ohno, K.; Saito, S.; Tajima, Y.; Sakuraba, H. Molecular mechanism for stabilization of a mutant alpha-galactosidase A involving M51I amino acid substitution by imino sugars (2011), Mol. Genet. Metab., 103, 26-32.
[Peters 2010] Peters, S.; Egert, A.; Stieger, B.; Keller, F. Functional identification of Arabidopsis ATSIP2 (At3g57520) as an alkaline alpha-galactosidase with a substrate specificity for raffinose and an apparent sink-specific expression pattern (2010), Plant Cell Physiol., 51, 1815-1819.
[Daitx 2012] Daitx, V.V.; Mezzalira, J.; Goldim, M.P.; Coelho, J.C. Comparison between alpha-galactosidase A activity in blood samples collected on filter paper, leukocytes and plasma (2012), Clin. Biochem., 45, 1233-1238.
[Lukas 2013] Lukas, J.; Giese, A.K.; Markoff, A.; Grittner, U.; Kolodny, E.; Mascher, H.; Lackner, K.J.; Meyer, W.; Wree, P.; Saviouk, V.; Rolfs, A. Functional characterisation of alpha-galactosidase a mutations as a basis for a new classification system in Fabry disease (2013), PLoS Genet., 9, e1003632.
[Brumer III 1999b] Brumer III, H.; Sims, P.; Sinnott, M. Lignocellulose degradation by Phanerochaete chrysosporium Purification and characterization of the main alpha-galactosidase (1999), Biochem. J., 339, 43-53 .
[Rezessy-Szabo 2007b] Rezessy-Szabo, J.M.; Nguyen, Q.D.; Hoschke, A.; Braet, C.; Hajos, G.; Claeyssens, M. A novel thermostable alpha-galactosidase from the thermophilic fungus Thermomyces lanuginosus CBS 395.62/b purification and characterization (2007), Biochim. Biophys. Acta, 1770, 55-62 .
[Bobrov 2013] Bobrov, K.; Borisova, A.; Eneyskaya, E.; Ivanen, D.; Shabalin, K.; Kulminskaya, A.; Rychkov, G. Improvement of the efficiency of transglycosylation catalyzed by alpha-galactosidase from Thermotoga maritima by protein engineering (2013), Biochemistry, 78, 1112-1123 .
[Cobucci-Ponzano 2011] Cobucci-Ponzano, B.; Zorzetti, C.; Strazzulli, A.; Carillo, S.; Bedini, E.; Corsaro, M.; Comfort, D.; Kelly, R.; Rossi, M.; Moracci, M. A novel alpha-D-galactosynthase from Thermotoga maritima converts beta-D-galactopyranosyl azide to alpha-galacto-oligosaccharides (2011), Glycobiology, 21, 448-456 .
[Daitx 2015] Daitx, V.V.; Mezzalira, J.; Moraes, V.d.a. .C.; Breier, A.C.; Ce, J.; Coelho, J.C. Comparing the alpha-galactosidase A biochemical properties from healthy individuals and Fabry disease patients (2015), Clin. Chim. Acta, 445, 60-64 .
[Alvarez-Cao 2019] Alvarez-Cao, M.E.; Cerdan, M.E.; Gonzalez-Siso, M.I.; Becerra, M. Bioconversion of beet molasses to alpha-galactosidase and ethanol (2019), Front. Microbiol., 10, 405 .
[Citro 2016] Citro, V.; Pena-Garcia, J.; den-Haan, H.; Perez-Sanchez, H.; Del Prete, R.; Liguori, L.; Cimmaruta, C.; Lukas, J.; Cubellis, M.V.; Andreotti, G. Identification of an allosteric binding site on human lysosomal alpha-galactosidase opens the way to new pharmacological chaperones for Fabry disease (2016), PLoS ONE, 11, e0165463 .